Regulator: INO2
Species: Saccharomyces cerevisiae S288C
Database: Saccharomyces Genome Database
Regulator gene: YDR123C, Ino2p

Activated targets (2):
- INM1 (YHR046C), inositol monophosphate 1-phosphatase INM1: cellular response to inositol; chromatin immunoprecipitation-qPCR, cellular response to inositol starvation
- INO1 (YJL153C), inositol-3-phosphate synthase INO1: cellular response to glucose starvation; cellular response to inositol starvation

Targets with no stated sign (9):
- ALD5 (YER073W), aldehyde dehydrogenase (NAD(P)(+)) ALD5: cellular response to glucose starvation
- PDC6 (YGR087C), indolepyruvate decarboxylase 6: cellular response to glucose starvation
- ENO1 (YGR254W), phosphopyruvate hydratase ENO1: cellular response to glucose starvation
- TDH1 (YJL052W), glyceraldehyde-3-phosphate dehydrogenase (phosphorylating) TDH1: cellular response to glucose starvation
- OPI3 (YJR073C), bifunctional phosphatidyl-N-methylethanolamine N-methyltransferase/phosphatidyl-N-dimethylethanolamine N-methyltransferase: cellular response to glucose starvation
- FAS1 (YKL182W), tetrafunctional fatty acid synthase subunit FAS1: cellular response to glucose starvation
- ACS2 (YLR153C), acetate--CoA ligase ACS2: cellular response to glucose starvation
- ALD4 (YOR374W), aldehyde dehydrogenase (NADP(+)) ALD4: cellular response to glucose starvation
- ALD6 (YPL061W), aldehyde dehydrogenase (NADP(+)) ALD6: cellular response to glucose starvation
